OTUB2: innate immunity interactions
Curated in InnateDB. Organism: Homo sapiens.

NMRAL1 physically associates with OTUB2 (physical association). anti tag coimmunoprecipitation, epithelial cell, embryonic kidney cell line, PMID 24763515